Overall Anticancer Mechanism of Flavonoids
Anticancer Mechanisms of Bioactive Compounds from Sweet Potato (Ipomoea batatas L.) Leaves: A Systematic Review. Saleh Shafique Chowdhury, et al. Foods. 2026 Jan;15(1). PMC12785916, F4

Overall Anticancer Mechanism of Flavonoids. Flavonoids induce arrest of cells in the G2/M phase of the cell cycle and initiate ROS-mediated apoptosis by inhibiting cell growth. cell growth. The downregulation is denoted by the orange arrow. The red lines denote the check points for mitotic cycle arrest while dashed red line represent skipping of M phase. By blocking important signaling pathways, such as NF-κB, MAPK, and STAT, flavonoids cause the down regulation of several mediators and limit cell growth. P represents phosphorylation which is a process for activating or deactivating pathways. Flavonoids also induce mitochondrial apoptosis by activating specific signaling pathways, such as the cytochrome c translocation into the cytoplasm, which promotes the formation of apoptosomes. When apoptosomes form, caspase 9 is activated, followed by caspase 3 and 7, which trigger the cellular components to undergo apoptosis. Another flavonoid-mediated apoptotic pathway is depicted in the image, which involves the activation of Caspase 8 and 10, followed by the production of Caspase 3 and 7, leading to the destruction of cancer cells

Possible Homo sapiens genes, matched automatically to the figure's text: NFIB, MAPK1, MAPK3, MAPK11, MAPK12, MAPK13, MAPK14, MAPK8, MAPK9, MAPK10, STAT3, PIK3CA, PIK3CB, PIK3CD, PIK3CG, PIK3R3, PIK3R4, PIK3R5, PIK3R6, PIK3R1, PIK3R2, AKT1, AKT2, AKT3, SOAT1, STAT1, STAT2, STAT4, STAT6, STAT5A, STAT5B, NFKB1, WARS1
